POU2AF1: innate immunity interactions
Curated in InnateDB. Organism: Homo sapiens.

- LGALS1 interacts with POU2AF1 (physical association). coimmunoprecipitation, lymphocyte, Burkitt lymphoma cell line, PMID 16565088